polyhydroxybutyrate depolymerase
KEGG ortholog K03932
Symbol: lpqC

Genes in model organisms:
* Mycobacterium tuberculosis H37Rv: lpqP, lpqC
* Pseudomonas aeruginosa PAO1: PA0543
